Transferred to 3.5.4.5
EC 3.5.4.14
Class: Hydrolases > Acting on carbon-nitrogen bonds, other than peptide bonds > In cyclic amidines

[Comment]
Transferred entry: deoxycytidine deaminase. Now included in EC 3.5.4.5, (deoxy)cytidine deaminase

[History]
EC 3.5.4.14 created 1972, transferred 2013 to EC 3.5.4.5., deleted 2013
